# Htr2c (5-hydroxytryptamine receptor 2C)

Organism: Rattus norvegicus
Source: PhosphoSitePlus regulatory sites

Modified sites with a known effect (2):
- S458 phosphorylation: NVVSERIsSV_____ | function: molecular association, regulation; receptor desensitization, altered | protein binding: MPDZ (disrupted) | PMID 10816555; 12682077
- S459 phosphorylation: VVSERISsV______ | function: receptor desensitization, altered | PMID 10816555

Protein type: GPCR, family 1; Membrane protein, integral; Membrane protein, multi-pass; Receptor, GPCR
UniProt: P08909
